[amino-group carrier protein]-gamma-(L-lysyl)-L-glutamate aminotransferase
EC 2.6.1.118
Class: Transferases > Transferring nitrogenous groups > Transaminases
Systematic name: 2-oxoglutarate:[amino-group carrier protein]-C-terminal-[gamma-(L-lysyl)-L-glutamate] aminotransferase
Also called: lysJ (gene name)

Reaction:
an [amino-group carrier protein]-C-terminal-[gamma-(L-lysyl)-L-glutamate] + 2-oxoglutarate = an [amino-group carrier protein]-C-terminal-[N-(1-carboxy-5-oxopentyl)-L-glutamine] + L-glutamate

Reactions in KEGG:
LysW-gamma-L-alpha-aminoadipate 6-semialdehyde + L-Glutamate <=> LysW-gamma-L-lysine + 2-Oxoglutarate (R09778)

Substrates:
[amino-group carrier protein]-C-terminal-[gamma-(L-lysyl)-L-glutamate]; 2-oxoglutarate

Products:
[amino-group carrier protein]-C-terminal-[N-(1-carboxy-5-oxopentyl)-L-glutamine]; L-glutamate

Pathways:
Lysine biosynthesis (map00300)

Comment:
The enzyme participates in an L-lysine biosynthesis pathway in certain species of archaea and bacteria.

Orthologs:
[amino-group carrier protein]-gamma-(L-lysyl/L-ornithyl)-L-glutamate aminotransferase (lysJ, argD, K05830)

History:
EC 2.6.1.118 created 2019

References:
Miyazaki J et al. Functional and evolutionary relationship between arginine biosynthesis and prokaryotic lysine biosynthesis through alpha-aminoadipate. J Bacteriol 183:5067-73 (2001) PMID:11489859
Horie A et al. Discovery of proteinaceous N-modification in lysine biosynthesis of Thermus thermophilus. Nat Chem Biol 5:673-9 (2009) PMID:19620981
